# Methyl oxalate
KEGG compound C10900

## Properties
Formula: C4H6O4
Exact mass: 118.0266
Mol weight: 118.09

## Cross-references
CAS: 553-90-2
PubChem: 13083
ChEBI: 6859
NIKKAJI: J2.653K
